A lipid-related gene of Mus musculus (LIPID MAPS Proteome Database).

EC Number: 2.7.4.21
Catalytic Activity: ATP + 1D-myo-inositol 1-diphosphate 2,3,4,5,6- pentakisphosphate = ADP + 1D-myo-inositol 1,5-bis(diphosphate) 2,3,4,6-tetrakisphosphate.
Catalytic Activity: ATP + 1D-myo-inositol hexakisphosphate = ADP + 1D-myo-inositol 5-diphosphate 1,2,3,4,6-pentakisphosphate.
Function: Converts inositol hexakisphosphate (InsP6) to diphosphoinositol pentakisphosphate (InsP7/PP-InsP5). Converts 1,3,4,5,6-pentakisphosphate (InsP5) to PP-InsP4. {ECO:0000269 PubMed:10574768}.
Similarity: Belongs to the inositol phosphokinase (IPK) family. {ECO:0000305}.
Subcellular Location: Cytoplasm {ECO:0000250}. Nucleus {ECO:0000250}.
Tissue Specificity: Highly expressed in brain and testis. Detected at much lower levels in heart, kidney, liver, lung and spleen. {ECO:0000269 PubMed:10574768}.
Reactome pathways: Inositol phosphate metabolism; Metabolism; Synthesis of IPs in the nucleus; Synthesis of pyrophosphates in the cytosol
GO function: ATP binding (IEA); inositol-1,4,5-trisphosphate 3-kinase activity (IEA); inositol hexakisphosphate 1-kinase activity (IEA); inositol hexakisphosphate 3-kinase activity (IEA); inositol hexakisphosphate 5-kinase activity (IEA)
GO process: inositol metabolic process (ISA); inositol phosphate biosynthetic process (ISA); phosphatidylinositol phosphorylation (ISS)
GO component: cytoplasm (IDA); nucleolus (IEA); nucleus (IDA)
Domains: Inositol polyphosphate kinase

Together, these records describe Ip6k1, inositol hexaphosphate kinase 1 (Mus musculus).